L-methionine biosynthesis via salvage pathway in Rhodopseudomonas palustris (strain TIE-1)

Class: Amino-acid biosynthesis

Sub-pathway: L-methionine from S-methyl-5-thio-alpha-D-ribose 1-phosphate
Step 5 of 6: Acireductone dioxygenase, gene mtnD (Rpal_2596), UniProt B3QG72, EC 1.13.11.54, 1.13.11.53
  1,2-dihydroxy-5-(methylsulfanyl)pent-1-en-3-one + O2 = 3-(methylsulfanyl)propanoate + CO + formate + 2 H(+) [RHEA:14161]
  1,2-dihydroxy-5-(methylsulfanyl)pent-1-en-3-one + O2 = 4-methylsulfanyl-2-oxobutanoate + formate + 2 H(+) [RHEA:24504]
  Cofactors: Fe(2+), Ni(2+)
  Function: Catalyzes 2 different reactions between oxygen and the acireductone 1,2-dihydroxy-3-keto-5-methylthiopentene (DHK-MTPene) depending upon the metal bound in the active site. Fe-containing acireductone dioxygenase (Fe-ARD) produces formate and 2-keto-4-methylthiobutyrate (KMTB), the alpha-ketoacid precursor of methionine in the methionine recycle pathway. Ni-containing acireductone dioxygenase (Ni-ARD) produces methylthiopropionate, carbon monoxide and formate, and does not lie on the methionine recycle pathway.
  Evidence for the pathway: by sequence model
